Possible Homo sapiens genes, matched automatically to the figure's text: NLK, LZTS2, FL1, F11, APC, SMAD4, SOST, SMAD3, CCAR2, SKP1, COIL, RHOA, ROCK2

Caption: The expression pattern of differentially expressed genes involved in the Wnt signalling pathway, an ancient and evolutionarily conserved pathway regulates the cell migration, polarity, neural patterning and organogenesis during embryonic development. Although there was an overall activation of the Wnt signalling pathway, the Wnt11 gene and the Knypek gene in the Wnt/PCP pathway and a few Wnt/Ca2+ channel genes (PKC, CaM, CaMKII) were found to be downregulated in cremaster muscle of cryptorchid piglets. The DEGs were mapped by R package pathview. The box colour represents the different regulations of genes with log FC value (red; upregulation, green; downregulation). Pathway data was sourced from the KEGG database41
Paper: Genome-wide transcriptome analysis reveals differentially expressed genes and key signalling pathways associated with cryptorchidism in pigs. Bimal Chakkingal Bhaskaran, et al. Sci Rep. 2025;15(NA). PMC11845729, F5
Pathway figure: Expression pattern of differentially expressed genes involved in the Wnt signalling pathway, an ancient and evolutionarily conserved pathway regulates the cell migration, polarity, neural patterning and organogenesis during embryonic development
